Caption: Reaction Pathways in the Alkaline Degradation of VE β
Paper: Alkaline-Induced
Degradation Pathways of β‑O‑4-Linked
Vanillin Moieties Produced during Lignin
Oxidation and the Effect of Na+‑Cyclic Polyether
Complexes. Yuki Hirano, et al. ACS Omega. 2025 Aug 22;10(35). PMC12423867, F5
Pathway figure: Reaction Pathways in the Alkaline Degradation of VE B
